SynGO synapse annotation of Erc1
GO-CAM causal activity model. Organism: Mus musculus.
Rationale: This publication provides evidence that ELKS1 is localized to the presynapse but is not restricted to the active zone and distributed throughout the nerve terminal. -STED microscopy was used to assess the subsynaptic localization of ELKS1 (Figures 3E-3K) and established conditional double KO (cDKO) of ELKS1alpha and ELKS2alpha (cDKO) were used as negative controls (Figures S3H and S3I) (Held et al., 2016; Liu et al., 2014). Bassoon was an active zone marker within a synapse. In side-view STED images of synapses, ELKS1 was widely distributed throughout nerve terminals with no clear peak, and its mild average peak was shifted. This is in contrast to proteins confined to the active zone which have their peaks precisely colocalized with Bassoon (Figures 3H-3J). - As second way of analyzing this by two separate ROIs - synaptic and active zone defined by Synapsin-1 and Bassoon, respectively - were used. The fraction of synaptic ELKS1 that was not at the active zone was quantified (Figure 3K). This also demonstrated that the majority of ELKS1 was away from the active zone.. Experimental description: Primary mouse hippocampal cultures were prepared from newborn pups (P0-P1) of either sex on glass coverslips in 24-well plates. For all experiments, neuronal cultures were harvested at DIV14-16 and were imaged using STED microscopy.
Gene products: Erc1

Annotated activities:
1. activity of Erc1 [PMID 32521280]
   occurs in: presynaptic cytosol (part of hippocampal formation) [PMID 32521280]